Target: MTO1
Organism: Homo sapiens
Identifier: Q9Y2Z2
Protein name: 5-taurinomethyluridine-[tRNA] synthase subunit MTO1, mitochondrial

Regulation collected from pathway and interaction resources:
- ESR1 (Estrogen receptor) induces transcription of MTO1 [ExTRI, NTNU.Curated; PMID 24160266]
- FOXP3 (Forkhead box protein P3) regulates transcription of MTO1 [HTRIdb; PMID 20554955]
- hsa-miR-219 targets the mRNA of MTO1 [miRTarBase; PMID 34113391]
- hsa-miR-92a-3p targets the mRNA of MTO1 [miRTarBase; PMID 31456594]

Intercellular roles and location: intracellular